Left side:
- octan-1-ol: CHEBI:16188; formula C8H18O, charge 0; SMILES CCCCCCCCO
- 2 x Fe(III)-[cytochrome c]: GENERIC:14399; reactive part Fe(3+) (CHEBI:29034)
Right side:
- octanal: CHEBI:17935; formula C8H16O, charge 0; SMILES CCCCCCCC=O
- 2 x Fe(II)-[cytochrome c]: GENERIC:10350; reactive part Fe(2+) (CHEBI:29033)
- 2 x H(+) [hydron]: CHEBI:15378; formula H, charge 1; SMILES [H+]
Reaction SMILES (left to right): CCCCCCCCO.[Fe+3].[Fe+3]>>[H]C(=O)CCCCCCC.[Fe+2].[Fe+2].[H+].[H+]
Status: approved, chemically balanced.

Enzymes curated in Swiss-Prot (2 proteins, 1 organisms):
- Pseudomonas putida (strain ATCC 47054 / DSM 6125 / CFBP 8728 / NCIMB 11950 / KT2440): pedH, Quinoprotein alcohol dehydrogenase PedH (Q88JH0; physiological direction left-to-right; curator inference; PMID:28655819); pedE, Quinoprotein alcohol dehydrogenase PedE (Q88JH5; physiological direction left-to-right; curator inference; PMID:28655819)

Literature: PMID:28655819

These participants make up RHEA:79323: octan-1-ol + 2 Fe(III)-[cytochrome c] = octanal + 2 Fe(II)-[cytochrome c] + 2 H(+)
Gene Ontology function: GO:0052934 alcohol dehydrogenase (cytochrome c) activity
Specific form of: a primary alcohol + 2 Fe(III)-[cytochrome c] = an aldehyde + 2 Fe(II)-[cytochrome c] + 2 H(+) (RHEA:51020)
